Pathway figure: Organ-Specific Accumulation and Health Risk Assessment of Aliphatic and Polycyclic Aromatic Hydrocarbons in Tilapia zillii
Paper: Organ-Specific Accumulation and Health Risk Assessment of Aliphatic and Polycyclic Aromatic Hydrocarbons in Tilapia zillii. Anyichie Ifeanyi Kenneth, et al. Environ Anal Health Toxicol. 2026 Mar;41(1). PMC13153647, F12
Automatic matches of the figure's words to Homo sapiens gene names (unchecked): PHB2, SIL1, SLCO6A1, GSTK1, GSTA1, GSTA2, GSTA3, GSTA4, GSTA5, GSTM1, GSTM2, GSTM3, GSTM4, GSTM5, GSTO1, GSTO2, GSTP1, GSTT1, GSTT2, GSTZ1, GSTT2B, SLC35A2, UGT1A, UGT1A1, UGT1A2P, UGT1A3, UGT1A4, UGT1A5, UGT1A6, UGT1A7, UGT1A8, UGT1A9, UGT1A10, UGT1A11P, UGT1A12P, UGT1A13P, UGT2A1, UGT2A2, UGT2A3, UGT2B4, UGT2B7, UGT2B10, UGT2B11, UGT2B15, UGT2B17, UGT2B24P, UGT2B25P, UGT2B26P, UGT2B27P, UGT2B28, UGT2B29P, UGT3A1, UGT3A2, UGT8

Caption: Proposed mechanistic pathway of BaP-induced toxicity in Tilapia zillii, showing CYP1A-mediated metabolic activation, ROS generation, oxidative damage, and DNA adduct formation
